Kinase or kinase group: CK2 group
Species: Artemia salina
Database: Phospho.ELM

Substrates and sites (1):
- P12262: S90 EEDDDVDLFGSDEEDEEAEKI; PMID 1956339
